Pathway figure: Diagram showing the ER biogenesis pathway for membrane/secreted proteins, highlighting proteins associated with cystic disease
Paper: Regulation of polycystin expression, maturation and trafficking. Jinghua Hu, et al. Cell Signal. ;72:109630-109630. PMC7269868, F2
Automatic matches of the figure's words to Homo sapiens gene names (unchecked): ALG9, ALG3, ALG10, ALG6, SEC62, SEC63
Automatic matches of the figure's words to Mus musculus gene names (unchecked): Alg9, Alg3, Alg12, Alg6, Alg8, Sec62, Sec63

Caption: On the left are shown the steps involved in generating the Glc3Man3GlcNAc2-PP-Dol precursor (only limited steps outside of the ER are shown, dashed arrow) that is added to the nascent polypeptide following translation by the ribosome and entry into the ER. The enzymes catalyzing each of the glycan modification steps are shown. The process for generating the dolichol phosphate-linked mannose (Dol-Man) glycans that are added to grow the oligosaccharide, is shown bottom left, outside the ER. Phosphomannomutase 2 (PMM2) catalyzes the isomerization of mannose 6 phosphate (−6-P) to mannose 1-phosphate (−1-P). Mannose 1-phosphate is a precursor to GDP-mannose necessary for the synthesis of dolichol-P-oligosaccharides. The nascent polypeptide is imported into the ER through the SEC61 translocon, that also includes SEC62 and SEC63. The oligosaccharyltransferase (OST) transfers the Glc3Man3GlcNAc2 onto the peptide, with the chaperone proteins binding immunoglobulin protein (BiP) and ERdj3 (encoded by DNAJB11) in attendance. The oligosaccharide structure is further processed by glycosidase I (GI) and GII, that consists of α (encoded by GANAB) and β (encoded by PRKCSH) subunits. The glycoprotein then enters into the calnexin/calreticulin (CNX/CRT) cycle for protein folding. Alternate action of GII and UDP-Glc:glycoprotein glucosyltransferase (UGGT) remove and add the α1,3-linked glucose residue, with the residue required to bind the calnexin and calreticulin chaperones, until the protein is correctly folded or fails to fold. When the protein is correctly folded it is exported to the Golgi. If folding ultimately fails, the protein is de-mannosylated and becomes a substrate for the ER associated degradation (ERAD) pathway. BiP and ERdj3 can bind misfolded proteins. Enzymes and other proteins associated with cystic disease are shown in red.
